OptFlux repository model iOD907: Ascorbate and aldarate metabolism and Pentose and glucuronate interconversions
Organism: Kluyveromyces lactis NRRL Y-1140
1 reaction and 2 genes.

1. R00264 C3 (2,5-Dioxopentanoate+NADP++H2O<=>2-Oxoglutarate+NADPH+H+), EC 1.2.1.26, 1.2.1.3
   C00433 2,5-Dioxopentanoate + C00001 H2O + C00006 NADP+ <=> C00026 2-Oxoglutarate + C00005 NADPH + C00080 H+  (cytoplasmic)
   Genes: ALD2_KLULA_KLLA0D09999g or ALD3_KLULA_KLLA0D10021g